NRXN1 (Homo sapiens): relations recorded in PhosphoSitePlus

NRXN1 has its phosphorylation controlled by CASK [PMID 18423203].